Relations of Homo sapiens NDST2 in Recon X, through Pathway Commons
These relations were computed from reaction records, so a cited paper may support only one of the underlying steps.

NDST2 catalyses a step that follows the step catalysed by EXT1 [PMID 7550340, 7601448, 8782816, 9037597, 9230113, 9473480 and 11 more]; EXT2 [PMID 7550340, 7601448, 8782816, 9037597, 9230113, 9473480 and 11 more]; EXTL1 [PMID 7550340, 7601448, 8782816, 9037597, 9230113, 9473480 and 11 more]; EXTL3 [PMID 7550340, 7601448, 8782816, 9037597, 9230113, 9473480 and 11 more]; SLC35B2 [PMID 7601448, 8619989, 9230113, 9601056, 9915799, 11087757 and 4 more].
NDST2 catalyses a step that precedes the step catalysed by GLCE [PMID 7601448, 9230113, 9601056, 9915799, 11087757, 11274177 and 4 more].
NDST2 controls consumption of 3'-phosphonato-5'-adenylyl sulfate(4-) [PMID 7601448, 9230113, 9601056, 9915799, 11087757, 12634318 and 1 more].
NDST2 controls production of acetate [PMID 7601448, 9230113, 9601056, 9915799, 11087757, 12634318]; adenosine 3',5'-bismonophosphate(4-) [PMID 7601448, 9230113, 9601056, 9915799, 11087757, 12634318 and 1 more].